Endosulfan
Oryzias latipes, Comparative Toxicogenomics Database, MeSH D004726

Endosulfan results in increased expression of mRNA:
- ESR1 (PMID 21145966)
